plekhg5b (ZFIN:ZDB-GENE-090908-6)
GO-CAM causal activity model. Organism: Danio rerio.

Annotated activities:
- plekhg5b acts causally upstream of or within angiogenesis [mutant phenotype: PMID 18824598]
- plekhg5b acts causally upstream of or within blood vessel endothelial cell migration [genetic interaction: PMID 18824598]